Organism: Staphylococcus aureus (strain MRSA252)

Member: PTS system MurNAc-GlcNAc-specific EIIBC component, gene SAR0193, UniProt Q6GKB4, EC 2.7.1.-
  N-acetyl-beta-D-muramate-(1->4)-N-acetyl-D-glucosamine(out) + N(pros)-phospho-L-histidyl-[protein] => 6-phospho-N-acetyl-beta-D-muramate-(1->4)-N-acetyl-D-glucosamine(in) + L-histidyl-[protein] [RHEA:66784]
  Location: Cell membrane; Multi-pass membrane protein
  Evidence for the pathway: by similarity

Pathway: peptidoglycan recycling (cell wall biogenesis) in Staphylococcus aureus (strain MRSA252).
